GABA-A receptor, alpha2-beta3-gamma2
Organism: Homo sapiens
Complex Portal accession: CPX-2174
Also called: Gamma-aminobutyric acid (GABA-A) receptor; GABRA2-GABRB3-GABRG2 receptor; GABA-A (a2-b3-g2) receptor; GABA-A receptor alpha2-beta3-gamma2
Assembly: Heteropentamer

Ligand-gated chloride channel which acts as the main driver of fast inhibitory neurotransmission in the nervous system. GABA (CHEBI:16865), the major inhibitory neurotransmitter in the vertebrate brain, mediates neuronal inhibition by binding to the GABA/benzodiazepine receptor and opening a chloride ion-selective pore. GABA-A receptors assemble in specific combinations of receptor subunits from a pool of nineteen in a cell-type specific manner, giving rise to receptors with distinct distributions and functions in both physiological and disease states. Their many allosteric sites, which bind compounds with anticonvulsant, anti-anxiety, analgesic, sedative and anaesthetic properties make GABA-A receptors attractive drug targets.

Properties: Receptor components comprise an extracellular domain (ECD) rich in beta-sheets, a transmembrane domain (TMD) consisting of four alpha helices, and two intracellular, unstructured loops; a short M1-2 and a longer M3-4 loop, connecting the alpha-helices. The ECDs harbor the sites for the natural agonist GABA and drugs, such as benzodiazepines, while the TMD hosts the binding site for allosteric modulators such as endogenous neurosteroids. The gamma2 subunit carries the benzodiazepine binding site.

Gene Ontology: GABA-A receptor complex (GO:1902711); chloride channel activity (GO:0005254); GABA-A receptor activity (GO:0004890); benzodiazepine receptor activity (GO:0008503); gamma-aminobutyric acid signaling pathway (GO:0007214)

Components:
1. GABRG2 (Gamma-aminobutyric acid receptor subunit gamma-2, UniProt P18507), 1 copy
2. GABRB3 (Gamma-aminobutyric acid receptor subunit beta-3, UniProt P28472), 2 copies
3. GABRA2 (Gamma-aminobutyric acid receptor subunit alpha-2, UniProt P47869), 2 copies

Ligands: Gamma-aminobutyric acid (CHEBI:16865); Benzodiazepines (CHEBI:22720); Ethanol (CHEBI:16236)
Disease: Alcohol dependence [MONDO:0007079]: Disorders related to or resulting from abuse or misuse of alcohol. A primary, chronic disease with genetic, psychosocial, and environmental factors influencing its development and manifestations. The disease is often progressive and fatal. It is characterized by impaired control over drinking, preoccupation with the drug alcohol, use of alcohol despite adverse consequences, and distortions in thinking, most notably denial. Each of these symptoms may be continuous or periodic.; Genetic variations in GABRA2 determine the genetic susceptibility to alcoholism [MIM:103780].; Childhood absence epilepsy (CAE) [MONDO:0010826]: a familial partial pediatric epilepsy syndrome usually occurring in children between the ages of 4 and 10 years. CAE is characterized by frequent (multiple per day) absence seizures associated with an increased rates of adverse behavioral, psychiatric, language, and cognitive comorbidities.; Generalized epilepsy with febrile seizures-plus (GEFS+) [MONDO:0018214]: a familial epilepsy syndrome in which family members display a seizure disorder from the GEFS+ spectrum which ranges from simple febrile seizures to the more severe phenotype of myoclonic-astatic epilepsy or Dravet syndrome.
Rhea reactions: RHEA:29823
ChEMBL targets: CHEMBL2094130
Evidence: biological system reconstruction evidence based on paralogy evidence used in manual assertion (ECO:0005546)
References: PMID 18790874, PMID 34417930